Relations of Homo sapiens CRMA in Comparative Toxicogenomics Database, through Pathway Commons

CRMA is affected by aristolochic acid A [PMID 33212167]; benzo[a]pyrene [PMID 27901495]; bisphenol A [PMID 31601247]; butanal [PMID 26079696]; paracetamol [PMID 26690555]; valproic acid [PMID 29154799].